MNXR203142: reaction in the MetaNetX namespace

Reaction: reduced [NADPH--hemoprotein reductase] (MNXM1090405) + 2-deoxypolytolypin (MNXM1411693) + O2 (MNXM735438) = oxidized [NADPH--hemoprotein reductase] (MNXM1090406) + polytolypin (MNXM1411692) + H2O (WATER)
Not balanced or not checked.
Compounds:
- reduced [NADPH--hemoprotein reductase] (MNXM1090405; rheaG:11964)
- 2-deoxypolytolypin (MNXM1411693; chebi:231462), C30H44O6, charge -2, SMILES CC(C)[C@H]1CC[C@@H]2[C@]1(C)CC[C@]1(C)C3=CC[C@H]4[C@](C)(C(=O)[O-])[C@@H](O)C[C@@H](O)[C@]4(C(=O)[O-])[C@H]3CC[C@@]21C
- O2 (MNXM735438; chebi:15379), O2, charge 0, SMILES O=O
- oxidized [NADPH--hemoprotein reductase] (MNXM1090406; rheaG:11965)
- polytolypin (MNXM1411692; chebi:231461), C30H44O7, charge -2, SMILES CC(C)[C@H]1CC[C@@H]2[C@]1(C)CC[C@]1(C)C3=CC[C@H]4[C@](C)(C(=O)[O-])[C@@H](O)[C@H](O)[C@@H](O)[C@]4(C(=O)[O-])[C@H]3CC[C@@]21C
- H2O (WATER; mnx:WATER), H2O, charge 0, SMILES [H]O[H]

The same reaction in each source database:
- Rhea 80235: 2-deoxypolytolypin + reduced [NADPH--hemoprotein reductase] + O2 = polytolypin + oxidized [NADPH--hemoprotein reductase] + H2O + H(+)
